Protein: SSH1 (slingshot protein phosphatase 1)
Species: Homo sapiens
Database: PhosphoSitePlus regulatory sites
Protein type: EC 3.1.3.16; EC 3.1.3.48; PHOSPHATASE; Protein phosphatase, dual-specificity
UniProt: Q8WYL5

Modified sites with a known effect (5):
- S402 phosphorylation: MGVSRSAsTVIAYAM | domain DSPc | function: molecular association, regulation; enzymatic activity, inhibited | process: cell motility, altered | PMID 21525957
- T826 phosphorylation: AGLVRKHtKELERLK | function: phosphorylation | note: induce coflin dephosphorylation | PMID 25100728
- S834 phosphorylation: KELERLKsVPADPAP | function: molecular association, regulation; enzymatic activity, inhibited | protein binding: 14-3-3 beta (induced) | PMID 21857021
- S937 phosphorylation: SNLTRSSsSDSIHSV | function: molecular association, regulation; intracellular localization; activity, inhibited | process: cell motility, altered | protein binding: 14-3-3 beta (induced) | PMID 15159416; 19567672; 21525957
- S978 phosphorylation: SPLKRSHsLAKLGSL | function: molecular association, regulation; intracellular localization; activity, inhibited; phosphorylation | process: cell motility, altered | protein binding: 14-3-3 beta (induced); 14-3-3 zeta (induced) | PMID 15159416; 19329994; 19567672; 21525957
